Pathway figure: Subversion of the immune response of human pathogenic spirochetes
Paper: Subversion of the immune response of human pathogenic spirochetes. Jielite Huang, et al. J Clin Lab Anal. 2022 May;36(5):e24414. PMC9102653, F2
Candidate Homo sapiens genes, from OCR of the figure and alias matching: CP, C1S, C1R, C4B, C4A, MASP2, C5
Candidate Mus musculus genes, from OCR of the figure and alias matching: Cp, cir, ap, C3, C4b, fd, Masp1, Masp2

Caption: Schematic diagram of three activation pathways of the complement. There are three pathways to activate the complement system: classical pathway (CP), lectin pathway (LP), and alternative pathway (AP). All three pathways lead to the production of C3 invertase and C5 invertase, which cleave C3 and C5 respectively, and the C5 is then cleaved to form C5a and C5b, in that C5b combines with C6 and C7 to form a C5bC6C7 complex which is inserted into the cell membrane. The complex binds to C8 and joins with C9 to form a membrane attack complex (MAC). Finally, the cell starts to lyse. MBL, mannose‐binding lectin; MASP, MBL‐associated serine protease; FB, Factor B; FD, Factor D; FP, Factor D; MAC, membrane attack complex (C5b‐9)
